Compound: Eriocitrin
KEGG compound C09732
Also called: Eriodictyol 7-O-rutinoside

Properties
* Formula: C27H32O15
* Exact mass: 596.1741
* Mol weight: 596.53

Classification
* Lipids > PK  Polyketides > PK12 Flavonoids > PK1214 Flavanones
* Phytochemical compounds > Flavonoids > Flavonoids > Flavanones
* Glycosides > O-glycosides > Flavonoid glycosides > Flavanones
* Dietary phytochemicals [br08012.html] > Flavonoids

Cross-references
* CAS: 13463-28-0
* PubChem: 11920
* ChEBI: 28709
* LIPIDMAPS: LMPK12140366
* KNApSAcK: C00008295
* J-GLOBAL: J317.894C
